Compound: 11alpha-Hydroxygalanthamine
KEGG compound C12172

[Properties]
- Formula: C17H21NO4
- Exact mass: 303.1471
- Mol weight: 303.3529

[Cross-references]
- PubChem: 14319
- ChEBI: 182512 31053
- NIKKAJI: J2.781.259G
